Organism: Homo sapiens

Ligands in cell-cell communication lists:
1. HTR6 (5-hydroxytryptamine receptor 6): listed by Cellinker (via LIANA)

Receptor: ATXN10
Protein name: Ataxin-10